Transport systems of one family in the Transporter Classification Database (Pore-Forming Toxins (Proteins and Peptides)).

M-zodatoxin-Lt8a, Ctx1.1, of 129 aas. See family description for prperties of this pore-forming toxin.
Example: Ctx1.1 (Ctx11) of Lachesana tarabaevi (Spider)
Substrates: molecule
Protein: cit 1-1 (P85253) - M-zodatoxin-Lt8a - Lachesana tarabaevi (Spider) - Secreted

Cytoinsectotoxin-4, Ctx4, of 124 aas (Kuzmenkov et al. 2016).
Example: Ctx4 of Lachesana tarabaevi
Protein: C0HJV6 - Cytoinsectotoxin-4 - Lachesana tarabaevi (Spider) - Secreted

Antibacterial toxin, LAT1, of 88 aas active against Gram-positie bacteria.
Example: LAT1 of Lachesana tarabaevi (Spider)
Substrates: molecule
Protein: Q1ELT9 - M-zodatoxin-Lt1a - Lachesana tarabaevi (Spider) - 1 TMS - Secreted

Latarcin 6-2 precursor, pLtc 6-2 of 116 aas
Example: Latarcin 6-2 of Lachesana tarabaevi
Protein: CAJ81652.1 - latarcin 6-2 precursor, pLtc 6-2 - Lachesana tarabaevi

Latarcin 5 precursor, pLtc 5 of 93 aas
Example: Latarcin 5 of Lachesana tarabaevi
Protein: CAJ81650.1 - latarcin 5 precursor, pLtc 5 - Lachesana tarabaevi

M-zodatoxin-Lt4b, Lat4B, of 179 aas. It is bacteriocidal (Kozlov et al. 2006).
Example: Lat4B of Lachesana tarabaevi (Spider)
Substrates: molecule
Protein: Q1ELU4 - M-zodatoxin-Lt4b - Lachesana tarabaevi (Spider) - Secreted

Together, these records describe The M-Zodatoxin-Lt8a Spider Toxin (ZST) Family (TC 1.C.138).